De novo sphingolipid biosynthesis pathway in mammals
Intricate Regulation of Sphingolipid Biosynthesis: An In‐Depth Look Into ORMDL‐Mediated Regulation of Serine Palmitoyltransferase. Usha Mahawar, et al. Bioessays. 2025 Jun 23;47(9). PMC12376012, F2

Overview of de novo sphingolipid biosynthesis pathway in mammals. The initiating and rate‐limiting step in the production of all sphingolipids is catalyzed by the enzyme Serine Palmitoyltransferase (SPT). Subsequent reactions produce the key intermediate, ceramide. These steps all occur in the endoplasmic reticulum (ER). Ceramide may then be transported to the Golgi apparatus. The ceramide transporter CERT transfers ceramide from the ER to the trans Golgi, where ceramide is modified by phosphorylcholine, to produce sphingomyelin. Vesicular trafficking transfers ceramide to the Golgi where sugars, either glucose or galactose, are added to produce the precursor of more complex glycosphingolipids. Critically, all of the reactions subsequent to the production of ceramide are reversible by degradative enzymes. These include ceramidases, which generate sphingosine and a fatty acid. The released sphingosine can be phosphorylated by one of the two sphingosine kinases to produce sphingosine‐1‐phosphate (S1P), a potent signaling lipid and the substrate for S1P lyase, the only enzyme in this pathway capable of degrading the sphingosine backbone. The sphingomyelinases and glycosidases liberate ceramide (and phosphorylcholine or free sugars, respectively) that can then undergo additional metabolism. Blue = enzymes catalyzing each step. Green = non‐sphingolipid substrates and products of reactions
